Reaction: GDP + succinyl-CoA = GTP + succinate + CoA
Not balanced or not checked.
Compounds:
- GDP (MNXM1103285; chebi:58189), C10H12N5O11P2, charge -3, SMILES NC1=NC2=C(N=CN2[C@@H]2O[C@H](COP(=O)([O-])OP(=O)([O-])[O-])[C@@H](O)[C@H]2O)C(=O)N1
- succinyl-CoA (MNXM1104774; chebi:57292), C25H35N7O19P3S, charge -5, SMILES CC(C)(COP(=O)([O-])OP(=O)([O-])OC[C@H]1O[C@@H](N2C=NC3=C2N=CN=C3N)[C@H](O)[C@@H]1OP(=O)([O-])[O-])[C@@H](O)C(=O)NCCC(=O)NCCSC(=O)CCC(=O)[O-]
- GTP (MNXM1103553; chebi:37565), C10H12N5O14P3, charge -4, SMILES NC1=NC2=C(N=CN2[C@@H]2O[C@H](COP(=O)([O-])OP(=O)([O-])OP(=O)([O-])[O-])[C@@H](O)[C@H]2O)C(=O)N1
- succinate (MNXM25; chebi:30031), C4H4O4, charge -2, SMILES O=C([O-])CCC(=O)[O-]
- CoA (MNXM727276; chebi:57287), C21H32N7O16P3S, charge -4, SMILES CC(C)(COP(=O)([O-])OP(=O)([O-])OC[C@H]1O[C@@H](N2C=NC3=C2N=CN=C3N)[C@H](O)[C@@H]1OP(=O)([O-])[O-])[C@@H](O)C(=O)NCCC(=O)NCCS

The same reaction in each source database:
- ModelSEED: CoA + Succinate + GTP = GDP + Succinyl-CoA

Names: Succinate--CoA Ligase (GDP Forming); JM_Cre_54; succinate--CoA ligase (GDP-forming)
EC numbers: 6.2.1.4 (succinate--CoA ligase (GDP-forming))
Source identifiers: ModelSEED rxn33855
MetaNetX MNXR180389
